Nt5c3: innate immunity interactions
Curated in InnateDB. Organism: Mus musculus.

Complex of 45 interactors (physical association; Oasl1 dna, Irf7 dna, Fgl2 dna, Ccl5 dna, Edil3 dna, Hist1h2bb dna, Il10 dna, Rsad2 dna, Ccrn4l dna, Mx1 dna, Cd72 dna, Ifih1 dna, Cmpk2 dna, Zfp583 dna, Cbr2 dna, Oas3 dna, Mx2 dna, Gpr85 dna, Ifi27l2a dna, Bank1 dna, Olfr1230 dna, Oasl2 dna, Il27 dna, Stard6 dna, Ddx60 dna, Ddhd1 dna, Nusap1 dna, Nt5c3 dna, Rtp4 dna, Mrto4 dna, Cenpw dna, Htr2a dna, Siglec1 dna, Fbxo39 dna, Rad51 dna, Usp18 dna, Cdkn2c dna, Rdh14 dna, Plk1 dna, Ddx58 dna, Gm5129 dna, Dhx58 dna). chromatin immunoprecipitation assay, macrophage, bone marrow, PMID 22982991